Pathway figure: miR-23a, a critical regulator of “migR”ation and metastasis in colorectal cancer
Paper: miR-23a, a critical regulator of “migR”ation and metastasis in colorectal cancer. Zhiwei Wang, et al. Cancer Discov. ;2(6):489-491. PMC3375870, Figure 1
Text mining of the figure suggests these Homo sapiens genes: FBXW7, MTSS1, MYC, RHOB, SRC, JUN, RAC1, HES5

Caption: miR-23a primarily increases cell motility through down-regulation of its target MTSS1 and up-regulation of the SRC signaling pathway, while miR-27a promotes cell proliferation in part via inhibition of FBXW7, leading to the up-regulation of FBXW7 ubiquitin substrates including Myc, Jun, and Notch.
